Amino Acid Degradation in Helicobacter pylori 26695
Subsystem of iIT341, a genome-scale metabolic model of Helicobacter pylori 26695. It holds 5 reactions and 3 genes.

- 2-Oxoglutarate + L-Isoleucine <=> (S)-3-Methyl-2-oxopentanoate + L-Glutamate in the cytosol. Isoleucine transaminase (EC 2.6.1.42), encoded by HP1468.
- 2-Oxoglutarate + L-Leucine <=> 4-Methyl-2-oxopentanoate + L-Glutamate in the cytosol. Leucine transaminase (EC 2.6.1.42, 2.6.1.6, 2.6.1.67), encoded by HP1468.
- 2-Oxoglutarate + L-Valine <=> 3-Methyl-2-oxobutanoate + L-Glutamate in the cytosol. Valine transaminase (EC 2.6.1.42, 2.6.1.6), encoded by HP1468.
- L-Threonine => 2-Oxobutanoate + Ammonium in the cytosol. L-threonine deaminase (EC 4.3.1.19), encoded by HP0132.
- Flavin adenine dinucleotide oxidized + L-Proline => 1-Pyrroline-5-carboxylate + Flavin adenine dinucleotide reduced + H+ in the cytosol. Proline dehydrogenase (EC 1.5.-.-, 1.5.99.8), encoded by HP0056.

Genes: HP1468, HP0132, HP0056